Ortholog: fumigaclavine A dimethylallyltransferase
KEGG ortholog K14135
Symbol: FGAPT1
EC: 2.5.1.100

Reactions catalysed:
Fumigaclavine A + Dimethylallyl diphosphate <=> Fumigaclavine C + Diphosphate (R10201)

Pathways:
Indole alkaloid biosynthesis (map00901)
Metabolic pathways (map01100)
Biosynthesis of secondary metabolites (map01110)

Modules:
Fumigaclavine biosynthesis, chanoclavine-I aldehyde => fumigaclavine C (M00964)

Functional classification:
KEGG Orthology (KO) > Brite Hierarchies > Protein families: metabolism > Prenyltransferases
Enzymes > 2. Transferases > 2.5  Transferring alkyl or aryl groups, other than methyl groups > 2.5.1  Transferring alkyl or aryl groups, other than methyl groups (only sub-subclass identified to date) > 2.5.1.100  fumigaclavine A dimethylallyltransferase
Prenyltransferases > Compound prenylation > Indole prenyltransferase

References:
Unsold IA and Li SM. Reverse prenyltransferase in the biosynthesis of fumigaclavine C in Aspergillus fumigatus: gene expression, purification, and characterization of fumigaclavine C synthase FGAPT1. Chembiochem 7:158-64 (2006) doi:10.1002/cbic.200500318
